Review of Herbal Medicine-Based Phytochemical of Garcinia as Molecular Therapy for Breast Cancer
A Review of Herbal Medicine-Based Phytochemical of Garcinia as Molecular Therapy for Breast Cancer. Komang Suma Triyasa, et al. Drug Des Devel Ther. 2022;16:3573-3588. PMC9554952, F3

Apoptosis, the phytochemical of the Garcinia mechanism of apoptosis and the dysregulation of apoptosis modulators involved in the extrinsic and intrinsic apoptotic pathway until cleaved PARP to stop repairing DNA damage in cancer cells.

Text mining of the figure suggests these Homo sapiens genes: TNF, FAS, TRADD, FADD, BID, BAX, MCL1
